MNXR171001: reaction in the MetaNetX namespace

Reaction: adenosine in U6 snRNA + formaldehyde + CO2 + succinate = N(6)-methyladenosine in U6 snRNA + 2-oxoglutarate + O2
Not balanced or not checked.
Compounds:
- adenosine in U6 snRNA (MNXM1090675; rheaG:13573)
- formaldehyde (MNXM1364673; chebi:16842), CH2O, charge 0, SMILES [H]C([H])=O
- CO2 (MNXM13; chebi:16526), CO2, charge 0, SMILES O=C=O
- succinate (MNXM25; chebi:30031), C4H4O4, charge -2, SMILES O=C([O-])CCC(=O)[O-]
- N(6)-methyladenosine in U6 snRNA (MNXM1090676; rheaG:13574)
- 2-oxoglutarate (MNXM1368744; chebi:16810), C5H4O5, charge -2, SMILES O=C([O-])CCC(=O)C(=O)[O-]
- O2 (MNXM735438; chebi:15379), O2, charge 0, SMILES O=O

The same reaction in each source database:
- Rhea 57900: N(6)-methyladenosine in U6 snRNA + 2-oxoglutarate + O2 = adenosine in U6 snRNA + formaldehyde + succinate + CO2
